MNXR102864: Phosphatidylinositol phospholipase C (C18:2,C16:0)

Reaction: 1D-myo-inositol 1-phosphate (MNXM1364687) + Diacylglycerol (homo sapiens, C18:2, C16:0) (MNXM146268) = Phosphatidylinositol (homo sapiens, C18:2, C16:0) (MNXM147285) + H2O (WATER)
Not balanced or not checked.

The same reaction in each source database:
- BiGG PIPLC_18_2_16_0 (Phosphatidylinositol phospholipase C (C18:2,C16:0)): H+ + 1D-myo-Inositol 1-phosphate + Diacylglycerol (homo sapiens, C18:2, C16:0) = H2O H2O + Phosphatidylinositol (homo sapiens, C18:2, C16:0)
